Organism: Escherichia coli (strain K12)

Sub-pathway: (S)-tetrahydrodipicolinate from L-aspartate
Step 1 of 4: Lysine-sensitive aspartokinase 3, gene lysC (b4024), UniProt P08660, EC 2.7.2.4
  L-aspartate + ATP = 4-phospho-L-aspartate + ADP [RHEA:23776] PMID:14623187
  Regulation: Synthesis and activity are sensitive to the allosteric inhibitor lysine, one of the end metabolites of the aspartic acid family branched pathway.
Step 1 of 4: Bifunctional aspartokinase/homoserine dehydrogenase 2, gene metL (b3940), UniProt P00562, EC 2.7.2.4, 1.1.1.3
  L-aspartate 4-semialdehyde + NADPH + H(+) => L-homoserine + NADP(+) [RHEA:15761]
  L-aspartate 4-semialdehyde + NADH + H(+) => L-homoserine + NAD(+) [RHEA:15757]
  L-aspartate + ATP => 4-phospho-L-aspartate + ADP [RHEA:23776]
  Cofactors: a metal cation
  Function: Bifunctional aspartate kinase and homoserine dehydrogenase that catalyzes the first and the third steps toward the synthesis of lysine, methionine and threonine from aspartate.
  Evidence for the pathway: by similarity
Step 1 of 4: Bifunctional aspartokinase/homoserine dehydrogenase 1, gene thrA (b0002), UniProt P00561, EC 2.7.2.4, 1.1.1.3
  L-aspartate 4-semialdehyde + NADPH + H(+) => L-homoserine + NADP(+) [RHEA:15761]
  L-aspartate 4-semialdehyde + NADH + H(+) => L-homoserine + NAD(+) [RHEA:15757]
  L-aspartate + ATP => 4-phospho-L-aspartate + ADP [RHEA:23776]
  Cofactors: a metal cation
  Regulation: The enzyme activities are regulated allosterically by L-threonine.
  Function: Bifunctional aspartate kinase and homoserine dehydrogenase that catalyzes the first and the third steps toward the synthesis of lysine, methionine and threonine from aspartate.
  Evidence for the pathway: by similarity
Step 2 of 4: Aspartate-semialdehyde dehydrogenase, gene asd (b3433), UniProt P0A9Q9, EC 1.2.1.11
  L-aspartate 4-semialdehyde + phosphate + NADP(+) = 4-phospho-L-aspartate + NADPH + H(+) [RHEA:24284] PMID:11368768, PMID:6102909
  Regulation: Is inhibited by L- and D-cystine, and by other cystine derivatives, via the formation of a covalently bound cysteine at the active site Cys-135.
  Function: Catalyzes the NADPH-dependent formation of L-aspartate-semialdehyde (L-ASA) by the reductive dephosphorylation of L-aspartyl-4-phosphate.
  Evidence for the pathway: by sequence model
Step 3 of 4: 4-hydroxy-tetrahydrodipicolinate synthase, gene dapA (b2478), UniProt P0A6L2, EC 4.3.3.7
  L-aspartate 4-semialdehyde + pyruvate = (2S,4S)-4-hydroxy-2,3,4,5-tetrahydrodipicolinate + H2O + H(+) [RHEA:34171] PMID:20503968, PMID:8993314
  Regulation: Is allosterically regulated by the feedback inhibitor (S)-lysine. Is inhibited by pyruvate analogs such as 3-fluoropyruvate, 2-ketobutyrate, glyoxylate, and beta-hydroxypyruvate. Is not inhibited by its substrate, (S)-ASA.
  Location: Cytoplasm
  Function: Catalyzes the condensation of (S)-aspartate-beta-semialdehyde [(S)-ASA] and pyruvate to 4-hydroxy-tetrahydrodipicolinate (HTPA).
  Evidence for the pathway: by sequence model
Step 4 of 4: 4-hydroxy-tetrahydrodipicolinate reductase, gene dapB (b0031), UniProt P04036, EC 1.17.1.8
  (S)-2,3,4,5-tetrahydrodipicolinate + NAD(+) + H2O = (2S,4S)-4-hydroxy-2,3,4,5-tetrahydrodipicolinate + NADH + H(+) [RHEA:35323] PMID:20503968
  (S)-2,3,4,5-tetrahydrodipicolinate + NADP(+) + H2O = (2S,4S)-4-hydroxy-2,3,4,5-tetrahydrodipicolinate + NADPH + H(+) [RHEA:35331] PMID:20503968
  Regulation: Is inhibited by 2,6-pyridine dicarboxylate (2,6-PDC or picolinate).
  Location: Cytoplasm
  Evidence for the pathway: by sequence model

Sub-pathway: LL-2,6-diaminopimelate from (S)-tetrahydrodipicolinate (succinylase route)
Step 1 of 3: 2,3,4,5-tetrahydropyridine-2,6-dicarboxylate N-succinyltransferase, gene dapD (b0166), UniProt P0A9D8, EC 2.3.1.117
  (S)-2,3,4,5-tetrahydrodipicolinate + succinyl-CoA + H2O => (S)-2-succinylamino-6-oxoheptanedioate + CoA [RHEA:17325] PMID:6365916
  Regulation: Inhibited by N-ethylmaleimide, p-chloromercuriphenyl sulfonate, cobalt and copper ions.
  Location: Cytoplasm
  Evidence for the pathway: curator inference (PMID:6365916)
Step 2 of 3: Acetylornithine/succinyldiaminopimelate aminotransferase, gene argD (b3359), UniProt P18335, EC 2.6.1.11, 2.6.1.17
  N(2)-acetyl-L-ornithine + 2-oxoglutarate = N-acetyl-L-glutamate 5-semialdehyde + L-glutamate [RHEA:18049] PMID:10074354
  N-succinyl-(2S,6S)-2,6-diaminopimelate + 2-oxoglutarate = (S)-2-succinylamino-6-oxoheptanedioate + L-glutamate [RHEA:11960] PMID:10074354
  Cofactors: pyridoxal 5'-phosphate
  Location: Cytoplasm
  Evidence for the pathway: curator inference (PMID:10074354)
Step 3 of 3: Succinyl-diaminopimelate desuccinylase, gene dapE (b2472), UniProt P0AED7, EC 3.5.1.18
  N-succinyl-(2S,6S)-2,6-diaminopimelate + H2O = (2S,6S)-2,6-diaminopimelate + succinate [RHEA:22608] PMID:3276674
  Cofactors: Zn(2+), Co(2+)

Sub-pathway: DL-2,6-diaminopimelate from LL-2,6-diaminopimelate
Step 1 of 1: Diaminopimelate epimerase, gene dapF (b3809), UniProt P0A6K1, EC 5.1.1.7
  (2S,6S)-2,6-diaminopimelate = meso-2,6-diaminopimelate [RHEA:15393] PMID:3042781, PMID:6378903
  Regulation: Inhibited by 2-(4-amino-4-carboxybutyl)aziri-dine-2-carboxylate (aziDAP) and iodoacetamide.
  Location: Cytoplasm
  Evidence for the pathway: curator inference (PMID:3283102)

Sub-pathway: L-lysine from DL-2,6-diaminopimelate
Step 1 of 1: Diaminopimelate decarboxylase, gene lysA (b2838), UniProt P00861, EC 4.1.1.20
  meso-2,6-diaminopimelate + H(+) = L-lysine + CO2 [RHEA:15101] PMID:11856852, PMID:14343156, PMID:18508763
  Cofactors: pyridoxal 5'-phosphate
  Regulation: Is activated by 2,3-dimercaptopropan-1-ol.
  Function: Specifically catalyzes the decarboxylation of meso-diaminopimelate (meso-DAP) to L-lysine. Is not active against the DD- or LL-isomers of diaminopimelate.
  Evidence for the pathway: experimental (PMID:14343156)

Pathway: L-lysine biosynthesis via DAP pathway (amino-acid biosynthesis) in Escherichia coli (strain K12).
